Reaction: Phosphatidylcholine (yeast specific) (MNXM12651) [side 1] = Phosphatidylcholine (yeast specific) (MNXM12651) [side 2]
Mass and charge balanced. Transport between compartments.

The same reaction in each source database:
- BiGG: Phosphatidylcholine  yeast specific C4040H7844N100O800P100 [model boundary] = Phosphatidylcholine  yeast specific C4040H7844N100O800P100 [extracellular]

Names: Phosphatidylcholine yeast specific exchange

Source identifiers: BiGG EX_pc_SC_e
MetaNetX MNXR143049
